Protein: Arap3 (ArfGAP with RhoGAP domain, ankyrin repeat and PH domain 3)
Species: Mus musculus
Database: PhosphoSitePlus regulatory sites
Protein type: GAP; GAP, ARF; Motility/polarity/chemotaxis
UniProt: Q8R5G7

Modified sites with a known effect (2):
- Y1399 phosphorylation: DELEEPVyEEPVYEE | process: cell motility, altered; cytoskeletal reorganization | PMID 15546919
- Y1404 phosphorylation: PVYEEPVyEEVGAFP | process: cell motility, altered; cytoskeletal reorganization | PMID 15546919
